Caption: Schematic overview of Triacylglyceride (TAG) biosynthetic pathway in microalgae.Notes: Free fatty acids and TAG are synthesised in the chloroplast and endoplasmic reticulum respectively. The vital enzymes reported by various experimental studies to be involved in accelerated lipid accumulation are marked with an asterisk.Abbreviations: ACC, Acetyl-CoA carboxylase; MAT, Malonyl-CoA-ACP transacylase; KAS, 3-ketoacyl-ACP synthase; KAR, 3-ketoacyl-ACP reductase; HAD, 3-hydroxyacyl-ACP dehydratases; EAR, Enoyl-ACP reductase; FAT, Fatty acid thioesterase; G3PDH, Glycerol-3-phosphate dehydrogenase; GPAT, Glycerol-3-phosphate acyltransferase; AGPAT, 1-acylglycerol-3-phosphate acyltransferase also known as LPAT, lysophosphatidic acid acyl transferase; PP, Phosphatidate phosphatase; DGAT, Diacylglycerol acyltransferase.
Paper: Phylogenomic Study of Lipid Genes Involved in Microalgal Biofuel Production—Candidate Gene Mining and Metabolic Pathway Analyses. Namrata Misra, et al. Evol Bioinform Online. 2012;8:545-564. PMC3460774, F1
Pathway figure: Schematic overview of Triacylglyceride (TAG) biosynthetic pathway in microalgae.Notes: Free fatty acids and TAG are synthesised in the chloroplast and endoplasmic reticulum respectively
